MNXR149919: reaction in the MetaNetX namespace

Reaction: (E)-5-hydroxyferulate + an oxidized flavin + H2O = (E)-ferulate + a reduced flavin + O2
Not balanced or not checked.
Compounds:
- (E)-5-hydroxyferulate (MNXM1369198; chebi:144381), C10H9O5, charge -1, SMILES COC1=C(O)C(O)=CC(/C=C/C(=O)[O-])=C1
- an oxidized flavin (MNXM729100; chebi:60531), C12H8N4O2*, charge -1, SMILES [*]N1C2=CC(C)=C(C)C=C2N=C2C(=O)[N-]C(=O)N=C21
- H2O (WATER; mnx:WATER), H2O, charge 0, SMILES [H]O[H]
- (E)-ferulate (MNXM573; chebi:29749), C10H9O4, charge -1, SMILES COC1=CC(/C=C/C(=O)[O-])=CC=C1O
- a reduced flavin (MNXM728238; chebi:62787), C12H11N4O2*, charge 0, SMILES [*]N1C2=CC(C)=C(C)C=C2NC2=C1NC(=O)NC2=O
- O2 (MNXM735438; chebi:15379), O2, charge 0, SMILES O=O
EC numbers: 1.14.14

The same reaction in each source database:
- MetaCyc RXN-1121: ferulate + a reduced [NADPH-hemoprotein reductase] + dioxygen => 5-hydroxyferulate + H2O + an oxidized [NADPH-hemoprotein reductase]
